(Glc)1 (LAraf)1 (LRha)2
KEGG glycan G07989

## Properties
  Mass: 604.6
  Composition: (Glc)1 (LAraf)1 (LRha)2

## Cross-references
  CCSD
  GlyTouCan: G91949AP
  JCGGDB: JCGG-STR013633
